Flavonol 3-O-beta-D-glucosyl-(1->2)-beta-D-glucoside (cpd11241) in ModelSEED biochemistry

formula C27H30O13, charge 0, mass 562.0; SMILES O=c1c(O[C@@H]2O[C@H](CO)[C@@H](O)[C@H](O)[C@H]2O[C@@H]2O[C@H](CO)[C@@H](O)[C@H](O)[C@H]2O)c(-c2ccccc2)oc2ccccc12; InChIKey JTDCBLLHQWIXFM-OWNIHXIWSA-N

KEGG C15581

Formed in:
- UDP-glucose + Flavonol 3-O-D-glucoside <=> UDP + H+ + Flavonol 3-O-beta-D-glucosyl-(1->2)-beta-D-glucoside (rxn05080, EC 2.4.1.239)
Consumed in:
- UDP-glucose + Flavonol 3-O-beta-D-glucosyl-(1->2)-beta-D-glucoside <=> UDP + H+ + Flavonol 3-O-beta-D-glucosyl-(1->2)-beta-D-glucosyl-(1->2)-beta-D-glucoside (rxn05081, EC 2.4.1.240)